A lipid-related gene of Rattus norvegicus (LIPID MAPS Proteome Database).

Summary: binds fatty acids; may play a role in fatty acid metabolism possibly including mitochondrial beta-oxidation of fatty acids [RGD, Feb 2006]
Function: FABP are thought to play a role in the intracellular transport of long-chain fatty acids and their acyl-CoA esters.
Similarity: Belongs to the calycin superfamily. Fatty-acid binding protein (FABP) family
Subcellular Location: Cytoplasm.
Tissue Specificity: Heart, but also skeletal muscle, kidney, brain and mammary gland.
KEGG pathways: PPAR signaling pathway
GO function: fatty acid binding (IPI); icosatetraenoic acid binding (IPI); long-chain fatty acid transporter activity (IPI); oleic acid binding (IEA)
GO process: fatty acid beta-oxidation (NAS); fatty acid metabolic process (IEP); long-chain fatty acid transport (IDA); response to drug (IEP); response to fatty acid (IEP); response to insulin (IEP)
GO component: cytoplasm (IDA); cytosol (IDA); extracellular space (IEA); extracellular vesicular exosome (IEA); sarcoplasm (IDA)
Domains: Calycin; Calycin-like; Cytosolic fatty-acid binding; Lipocalin/cytosolic fatty-acid binding domain

Name of this entry: Fabp3, fatty acid binding protein 3, muscle and heart (Rattus norvegicus).